Comt mouse PMID:17881525
GO-CAM causal activity model. Organism: Mus musculus.
Gene products: Comt

Activities:
1. activity of Comt [PMID 17881525]
   occurs in: prefrontal cortex [PMID 17881525]
   is causally upstream of or within dopamine metabolic process [PMID 17881525]
2. activity of Comt [PMID 17881525]
   occurs in: prefrontal cortex [PMID 17881525]
   is causally upstream of or within dopamine secretion [PMID 17881525]
3. activity of Comt [PMID 17881525]
   is causally upstream of or within synaptic transmission, dopaminergic [PMID 17881525]
4. activity of Comt [PMID 17881525]
   is causally upstream of or within cellular response to cocaine [PMID 17881525]